SynGO synapse annotation of Map1a
Organism: Rattus norvegicus
Type: Gene Ontology causal activity model
Rationale: Figure 2a,b: LC2 (MAP1A light chain 2) is enriched in synaptosomal plasma membranes and (crude) synaptosomal fractions prepared from rat brain. LC2 was detected in PSD fractions, albeit at lower abundance than plasma membrane. MAP1A heavy chain was mostly expressed in the cytosolic fraction, like beta-tubulin and actin. Figure 2c: "Next, we sought to determine the distribution of LC2 at presynaptic terminals in more detail by immuno-electron microscopy of perfusion fixed brain tissue. LC2 was observed adjacent to the plasma membrane near or at the active zones or near the postsynaptic density" Figure 2d,e: Immunofluorescence imaging of 14DIV rat hippocampal neurons showed LC2 in punctate staining along neuronal processes and partially colocalized with synaptophysin (SYP).. Experimental description: M&M: "Preparation of crude synaptosomes and synaptosomal fractions. Rat brain synaptosomes and fractionation were prepared as described previously (Leenders et al., 2004)." siRNA "To design the siRNA duplex, three sequences unique to MAP1A HC and LC2 were selected from the open reading frame of rat MAP1A (NM_030995). siRNA1 corresponds to a HC coding sequence (nt3827-3847), siRNA2 and siRNA3 were against the LC2 coding sequences (nt8496-8512) and (nt8746-8766), respectively." Antibody 'Rabbit polyclonal anti-LC2 antibody was raised against the His-tagged N-terminal half of LC2"

Annotated activities:
1. activity of Map1a [cell fractionation, cell-based assay, confocal microscopy, electron microscopy, immunodetection assay, qualitative western immunoblotting: PMID 18971475]
   occurs in: presynaptic active zone (part of hippocampal formation) [PMID 18971475]
2. activity of Map1a [cell fractionation, cell-based assay, confocal microscopy, electron microscopy, immunodetection assay, qualitative western immunoblotting: PMID 18971475]
   occurs in: presynaptic active zone (part of glutamatergic synapse (part of cerebral cortex)) [PMID 18971475]

Gene products: Map1a